BLM (Homo sapiens): relations recorded in Comparative Toxicogenomics Database
Gene-to-gene relations here were derived automatically, often by joining two papers through a shared chemical. They need not mean that one gene acts on the other.

BLM has its expression controlled by CYP3A4 [PMID 33884520]; EGF [PMID 24758408]; TP53 [PMID 32905825, 36634904].
BLM has its state changed by AQP7 [PMID 11972053, 32406909]; AQP9 [PMID 11972053, 19341753, 32406909]; AS3MT [PMID 28537708, 32406909]; CTSL [PMID 23968587, 32406909]; GSTO1 [PMID 16930657, 32406909]; PNP [PMID 12928150, 19248796, 32406909]; SLCO1B1 [PMID 16479312, 32406909].
BLM is affected by (-)-demecolcine [PMID 23649840]; (S)-colchicine [PMID 24211769]; 17beta-estradiol [PMID 17268063, 21453500, 24758408, 32145629, 36581016]; Arsenic [PMID 19945496]; CGP 52608 [PMID 28238834]; Copper [PMID 20971185]; Enterolactone [PMID 19167446]; FR900359 [PMID 37730182]; Lasiocarpine [PMID 32234424]; N(alpha)-methyl-L-tryptophan [PMID 31054353]; Resveratrol [PMID 19167446]; Vincristine [PMID 23649840]; acrolein [PMID 32699268]; acrylamide [PMID 32763439]; adenine [PMID 24211769]; aflatoxin B1 [PMID 22100608]; all-trans-retinoic acid [PMID 33167477]; alpha-pinene [PMID 32699268]; aristolochic acid A [PMID 33212167]; arsenite(3-) [PMID 32406909]; atrazine [PMID 22378314]; benzo[a]pyrene [PMID 17942131, 20064835, 32234424, 33411230]; benzo[a]pyrene diol epoxide I [PMID 19150397, 20382639]; biphenyl-4-amine [PMID 32905825]; bis(2-chloroethyl) sulfide [PMID 25102026].
BLM is affected by bisphenol A [PMID 17268063, 22121209, 29275510, 30816183, 31601247, 32145629 and 1 more]; caffeine [PMID 35688186]; calcitriol [PMID 21592394]; cannabidiol [PMID 36519830]; cisplatin [PMID 21151649, 24211769, 27594783]; copper(II) sulfate [PMID 19549813]; coumestrol [PMID 19167446]; cyclosporin A [PMID 17942131, 20106945]; dicrotophos [PMID 28302478]; dioxygen [PMID 26516004]; doxorubicin [PMID 30031762, 36634904]; ethyl methanesulfonate [PMID 24211769]; etoposide [PMID 24211769]; fulvestrant [PMID 17268063]; hydrogen peroxide [PMID 20044591]; hydroxyurea [PMID 18647660, 24211769]; lead(0) [PMID 19921347]; lucanthone [PMID 21148553]; methyl methanesulfonate [PMID 23649840, 24211769, 26011545]; mitomycin C [PMID 24211769]; nickel atom [PMID 25583101]; oxybenzone [PMID 36581016]; ozone [PMID 32699268]; paracetamol [PMID 22230336, 33387578]; perfluorooctanoic acid [PMID 36326898].
BLM is affected by phenethyl isothiocyanate [PMID 26678675]; progesterone [PMID 21453500]; propanal [PMID 26079696]; quercetin [PMID 21632981]; sodium arsenite [PMID 29301061]; sunitinib [PMID 31533062]; testosterone [PMID 21592394]; troglitazone [PMID 19140230]; valproic acid [PMID 23179753, 27188386]; volatile organic compound [PMID 32699268].
BLM is in a complex with G3BP1; RORA.